Reaction: H2O + Mannitol 1-phosphate <-> Phosphate + Mannitol (SABIO-RK)

Lactococcus lactis subsp. lactis: sugar-phosphatase (EC 3.1.3.23). Source: Purification and characterization of a small membrane-associated sugar phosphate phosphatase that is allosterically activated by HPr(Ser(P)) of the phosphotransferase system in Lactococcus lactis (PMID 7622485).
  - Mannitol 1-phosphate + H2O => Mannitol + Phosphate
  - Mannitol 1-phosphate + H2O => Mannitol + Phosphate; activated by HPr S46A
  - Mannitol 1-phosphate + H2O => Phosphate + Mannitol; activated by HPr S46D
  - H2O + Mannitol 1-phosphate => Mannitol + Phosphate; rate law Michaelis-Menten; pH 7, 40 °C; Km(Mannitol 1-phosphate) 0.05 M, Vmax 3.333e-05 mol s^-1 g^-1, concentration(unknown compound) 0.06 mg/ml, concentration(Mannitol 1-phosphate) 0 to 0.5 M
  - H2O + Mannitol 1-phosphate => Mannitol + Phosphate; activated by HPr S46D; rate law Michaelis-Menten; pH 7, 40 °C; concentration(unknown compound) 0.06 mg/ml, Vmax 6.333e-05 mol s^-1 g^-1, Km(Mannitol 1-phosphate) 0.0075 ± 0.0005 M, concentration(Mannitol 1-phosphate) 0 to 0.5 M, concentration(HPr S46D) 3.5e-05 M
  - H2O + Mannitol 1-phosphate => Mannitol + Phosphate; activated by HPr S46D; pH 7, 40 °C; concentration(unknown compound) 0.06 mg/ml, concentration(HPr S46D) 0 to 0.00012 M, concentration(Mannitol 1-phosphate) 0.02 M, Activation constant(HPr S46D) 1.3e-05 M
  - H2O + Mannitol 1-phosphate => Phosphate + Mannitol; activated by Phosphocarrier protein HPr
  - H2O + Mannitol 1-phosphate => Phosphate + Mannitol; activated by HPr(Ser-P)
  - H2O + Mannitol 1-phosphate => Mannitol + Phosphate; activated by S46D HPr
  - Mannitol 1-phosphate + H2O => Mannitol + Phosphate; activated by H15ES46D HPr
  - H2O + Mannitol 1-phosphate => Mannitol + Phosphate; activated by S46A HPr
  - H2O + Mannitol 1-phosphate => Mannitol + Phosphate; activated by S46T HPr
  - H2O + Mannitol 1-phosphate => Phosphate + Mannitol; activated by S46Y HPr
  - H2O + Mannitol 1-phosphate => Mannitol + Phosphate; activated by H15A HPr
  - H2O + Mannitol 1-phosphate => Phosphate + Mannitol; activated by H15E HPr